Reaction: trans-2-methyl-5-isopropylhexa-2,5-dienal dehydrogenase
KEGG reaction R06408

Equation:
trans-2-Methyl-5-isopropylhexa-2,5-dienal + NAD+ + H2O <=> trans-2-Methyl-5-isopropylhexa-2,5-dienoic acid + NADH + H+

Compounds:
H2O (C00001, H2O)
NAD+ (C00003, C21H28N7O14P2)
NADH (C00004, C21H29N7O14P2)
H+ (C00080, H)
trans-2-Methyl-5-isopropylhexa-2,5-dienal (C11942, C10H16O)
trans-2-Methyl-5-isopropylhexa-2,5-dienoic acid (C11943, C10H16O2)

Substrate-product pairs:
NAD+ / NADH (RC00001)
trans-2-Methyl-5-isopropylhexa-2,5-dienal / trans-2-Methyl-5-isopropylhexa-2,5-dienoic acid (RC00254)

Pathways:
Pinene, camphor and geraniol degradation (map00907)

Enzymes:
(EC 1.2.1.-)
